alpha-methylserotonin
Homo sapiens, Comparative Toxicogenomics Database, MeSH C042390

Interactions in context:
- alpha-methylserotonin results in increased expression of and results in increased secretion of IL6 protein (PMID 11076827)

Effects on cell and tissue processes:
- alpha-methylserotonin results in increased positive regulation of interleukin-6 production, in Aorta, Muscle, Smooth, Vascular, Myocytes, Smooth Muscle (PMID 11076827)
